A drug

## Properties
  Formula: C20H18F3N3O. C7H8O3S
  Exact mass: 545.1596
  Mol weight: 545.57

## Efficacy
  Antidiabetic, Dipeptidyl peptidase-4 (DPP-4) inhibitor

## Targets
  DPP4 (CD26)

## Pathways of the targets
  Protein digestion and absorption (hsa04974)

## Class
  Antidiabetic agent
  DG02044  Hypoglycemic agent
  DG01601  DPP-4 inhibitor

The drug described above: Denagliptin tosylate (USAN)
KEGG drug D06578

## Classification
  Drug groups > Antidiabetic agent > DG02044  Hypoglycemic agent > DG01601  DPP-4 inhibitor
  Target-based classification of drugs > Peptidases and inhibitors > Serine peptidases > Prolyl oligopeptidase family > DPP4 (CD26)

## Comment
  Treatment of type 2 diabetes

## Cross-references
  CAS: 811432-66-3
  PubChem: 47208234
  LigandBox: D06578
